# Protein Synthesis: Cysteine (SMP0111860, PW112918)

Organism: Homo sapiens
Category: Protein Pathway

## Description
Protein synthesis is an essential life process that builds the important large amino acid macromolecules that function as enzymes, antibodies, and cellular structural components. Although synthesis begins with the transcription of DNA into RNA, this pathway depicts the reactions that occur during translation. Transcribed messenger RNA (mRNA), which contains the genetic code to direct protein synthesis, is transported out of the nucleus and becomes bound to ribosomes in the cytoplasm or endoplasmic reticulum. The amino acids required to assemble polypeptide chains are delivered to the ribosomes using transfer RNA (tRNA). Each tRNA molecule has both a binding site for a specific amino acid and a three-nucleotide sequence called the anticodon that forms three complementary base pairs with an mRNA codon. Charging or loading the appropriate amino acid onto its tRNA is carried out by an aminoacyl-tRNA synthetase (aaRS or ARS), also called tRNA-ligase. This enzyme catalyzes the esterification of an amino acid to one of all its compatible tRNAs to form an aminoacyl-tRNA. Each of the twenty amino acids has a corresponding aa-tRNA made by a specific aminoacyl-tRNA synthetase. Ribosomes match the anticodons of the charged tRNA molecules with successive codons of the mRNA. After a match is found, the ribosome transfers the amino acid from the matching tRNA onto the growing peptide chain via a reaction termed peptide condensation, and the tRNAs, no longer carrying amino acids, are released.

## Reactions
1. L-Cysteine + Adenosine triphosphate + tRNA(Cys) => Adenosine monophosphate + L-Cysteinyl-tRNA(Cys) + Pyrophosphate; enzyme: Cysteine--tRNA ligase, cytoplasmic (CARS1); EC 6.1.1.16; in Cytoplasm
2. Large 60S Ribosomal Subunit (Homo sapiens)_Small 40S Ribosomal Subunit (Homo sapiens)_mRNA (RPL28, RPL23, RPL37A, RPL10, RPLP2, RPL27, RPL30, RPL13, RPL36A, RPL17, RPLP0, RPL11, RPL29, RPL6, RPL23A, RPL12, RPL4, RPL41, RPL8, RPL19, RPL14, RPL35A, RPL10A, RPL13A, RPL38, RPL5, RPL7, RPL15, RPL3, RPLP1, RPL31, RPL34, RPL26, RPL18, RPL37, RPL9, RPL18A, RPL22, RPL36, RPL24, UBA52, RPL35, RPL32, RPL21, RPL7A, RPL27A, RPL39, RACK1, RPS6, RPS8, RPS20, RPS27, FAU, RPS11, RPS23, RPS29, RPS15A, RPS17, RPS26, RPS3, RPS14, RPS12, RPS19, RPSA, RPS24, RPS4X, RPS7, RPS16, RPS28, RPS15, RPS9, RPS10, RPS21, RPS13, RPS3A, RPS18, RPS5, RPS2, RPS25) + L-Cysteinyl-tRNA(Cys) => L-Cysteinyl-tRNA(Cys)_Large 60S Ribosomal Subunit (Homo sapiens)_Small 40S Ribosomal Subunit (Homo sapiens)_mRNA (RPL28, RPL23, RPL37A, RPL10, RPLP2, RPL27, RPL30, RPL13, RPL36A, RPL17, RPLP0, RPL11, RPL29, RPL6, RPL23A, RPL12, RPL4, RPL41, RPL8, RPL19, RPL14, RPL35A, RPL10A, RPL13A, RPL38, RPL5, RPL7, RPL15, RPL3, RPLP1, RPL31, RPL34, RPL26, RPL18, RPL37, RPL9, RPL18A, RPL22, RPL36, RPL24, UBA52, RPL35, RPL32, RPL21, RPL7A, RPL27A, RPL39, RACK1, RPS6, RPS8, RPS20, RPS27, FAU, RPS11, RPS23, RPS29, RPS15A, RPS17, RPS26, RPS3, RPS14, RPS12, RPS19, RPSA, RPS24, RPS4X, RPS7, RPS16, RPS28, RPS15, RPS9, RPS10, RPS21, RPS13, RPS3A, RPS18, RPS5, RPS2, RPS25); in Cytoplasm

## Linked pathways
Cysteine Metabolism (SMP0000013) via L-Cysteine

## Proteins
60S ribosomal protein L10 (RPL10, P27635); 60S ribosomal protein L10a (RPL10A, P62906); 60S ribosomal protein L11 (RPL11, P62913); 60S ribosomal protein L12 (RPL12, P30050); 60S ribosomal protein L13 (RPL13, P26373); 60S ribosomal protein L13a (RPL13A, P40429); 60S ribosomal protein L14 (RPL14, P50914); 60S ribosomal protein L15 (RPL15, P61313); 60S ribosomal protein L17 (RPL17, P18621); 60S ribosomal protein L18 (RPL18, Q07020); 60S ribosomal protein L18a (RPL18A, Q02543); 60S ribosomal protein L19 (RPL19, P84098); 60S ribosomal protein L21 (RPL21, P46778); 60S ribosomal protein L23 (RPL23, P62829); 60S ribosomal protein L23a (RPL23A, P62750); 60S ribosomal protein L24 (RPL24, P83731); 60S ribosomal protein L26 (RPL26, P61254); 60S ribosomal protein L27 (RPL27, P61353); 60S ribosomal protein L27a (RPL27A, P46776); 60S ribosomal protein L28 (RPL28, P46779); 60S ribosomal protein L3 (RPL3, P39023); 60S ribosomal protein L30 (RPL30, P62888); 60S ribosomal protein L31 (RPL31, P62899); 60S ribosomal protein L32 (RPL32, P62910); 60S ribosomal protein L34 (RPL34, P49207); 60S ribosomal protein L35 (RPL35, P42766); 60S ribosomal protein L41 (RPL41, P62945); 60S ribosomal protein L5 (RPL5, P46777); 60S ribosomal protein L6 (RPL6, Q02878); 60S ribosomal protein L35a (RPL35A, P18077); 60S ribosomal protein L36 (RPL36, Q9Y3U8); 60S ribosomal protein L36a (RPL36A, P83881); 60S ribosomal protein L37 (RPL37, P61927); 60S ribosomal protein L37a (RPL37A, P61513); 60S ribosomal protein L38 (RPL38, P63173); 60S ribosomal protein L39 (RPL39, P62891); 60S ribosomal protein L4 (RPL4, P36578); Cysteine--tRNA ligase, cytoplasmic (CARS1, P49589); Ubiquitin-60S ribosomal protein L40 (UBA52, P62987); 60S ribosomal protein L7 (RPL7, P18124); 60S ribosomal protein L7a (RPL7A, P62424); 60S ribosomal protein L8 (RPL8, P62917); 60S ribosomal protein L9 (RPL9, P32969); 60S acidic ribosomal protein P0 (RPLP0, P05388); 60S acidic ribosomal protein P1 (RPLP1, P05386); 60S acidic ribosomal protein P2 (RPLP2, P05387); 40S ribosomal protein S13 (RPS13, P62277); 40S ribosomal protein S12 (RPS12, P25398); 40S ribosomal protein S11 (RPS11, P62280); 40S ribosomal protein S10 (RPS10, P46783); 40S ribosomal protein S30 (FAU, P62861); 40S ribosomal protein S16 (RPS16, P62249); 40S ribosomal protein S15a (RPS15A, P62244); 40S ribosomal protein S15 (RPS15, P62841); 40S ribosomal protein S14 (RPS14, P62263); 40S ribosomal protein S23 (RPS23, P62266); 40S ribosomal protein S27 (RPS27, P42677); 40S ribosomal protein S21 (RPS21, P63220); 40S ribosomal protein S20 (RPS20, P60866); 40S ribosomal protein S2 (RPS2, P15880); 40S ribosomal protein S19 (RPS19, P39019); 40S ribosomal protein S18 (RPS18, P62269); 40S ribosomal protein S17 (RPS17, P08708); 40S ribosomal protein S26 (RPS26, P62854); 40S ribosomal protein S25 (RPS25, P62851); 40S ribosomal protein S24 (RPS24, P62847); 40S ribosomal protein S6 (RPS6, P62753); 40S ribosomal protein S5 (RPS5, P46782); Receptor of activated protein C kinase 1 (RACK1, P63244); 40S ribosomal protein S4, X isoform (RPS4X, P62701); 40S ribosomal protein S3a (RPS3A, P61247); 40S ribosomal protein S3 (RPS3, P23396); 40S ribosomal protein S29 (RPS29, P62273); 40S ribosomal protein S28 (RPS28, P62857); 60S ribosomal protein L29 (RPL29, P47914); 60S ribosomal protein L22 (RPL22, P35268); 40S ribosomal protein S8 (RPS8, P62241); 40S ribosomal protein S7 (RPS7, P62081); 40S ribosomal protein SA (RPSA, P08865); 40S ribosomal protein S9 (RPS9, P46781)

## Metabolites
Adenosine monophosphate; Adenosine triphosphate; L-Cysteine; Pyrophosphate

## References
PMID 12962325, PMID 8706699, PMID 7987009, PMID 11347887, PMID 14702039, PMID 15461802, PMID 10591208, PMID 8268230, PMID 11875025, PMID 7772601